Nanocell COVID-19 vaccine triggers a novel immune response pathway producing high-affinity antibodies which neutralize all variants of concern
Nanocell COVID-19 vaccine triggers a novel immune response pathway producing high-affinity antibodies which neutralize all variants of concern. Steven Y. Gao, et al. Front Immunol. 2022;13:1038562. PMC9929940, F5

Schematic diagram of iNKT-licensed dendritic cell activation (1). EDV-COVID-αGC injected i.m. in mice (2), phagocytosed by dendritic cells (DC), degraded in lysosomes, (3.1) αGC released from EDVs, (3.2) CD1d binds to αGC, (3.3) CD1d:αGC complex displayed on DC cell surface, (4.1) spike polypeptides also released from EDVs, (4.2) MHC Class II binds to the S-peptides, (4.3) display them on same DC cell surface (5). iNKT semi-invariant T cell receptor binds to CD1d/αGC complex (6), rapidly secretes IFNγ which triggers upregulation of CD40 ligand in DCs inducing DC maturation/activation with increased costimulatory capacity through upregulation of CD80, CD86, CCR7, MHC Class I molecules, pro-inflammatory cytokine IL-12 & chemokine CCL17 (7). Binding of CD1d:αGC complex to the iNKT TCR triggers perforin release which kills the CD1d/αGC complex displaying DCs (8). S-polypeptides are released from dying DCs (9), endocytosed by activated CD11c+ DCs and (10) naïve B cells via B cell surface receptor, and (11, 12) displayed on each cell surface via MHC Class II (13). MHC Class II/spike on DC surface binds to CD4+ TCRβ on CD4+ T follicular helper (TFH) cells, and (14.1) these signals induce the TFH cell differentiation and upregulation of chemokine receptor CXCR5 and downregulation of CCR7, which allows these cells to migrate to the T/B border. (14.2) B cells activated by S-polypeptide engagement of BCR increase CCR7 expression and migrates to the T/B follicle border in search of cognate CD4+ T cells (15). Recognition of the S-peptide/MHC II complex on B cells by the TCRβ enables TFH cells (16) to express CD40 ligand and ICOS and (17) secretes the cytokines IL-21, IFNγ, IL-4, IL-2, and IL-10. TFH cells are strongly enriched for cells expressing the highest levels of IL-21 (18). this cognate help stimulates B cells to undergo intense proliferation, induction of Ig class switching, differentiation to plasma-like cells capable of secreting all major Ig isotypes (19). Within GCs, B cells undergo somatic hypermutation and only B cells with the highest affinity antibody are selected (20). These plasma cells secrete high affinity S-specific antibodies that can neutralize a variety of S-mutants (21). These B cells differentiate into long-lived memory B cells. Throughout this process, IL-21 induces expression of CD25, enabling the B cells to respond to IL-2, also derived from TFH cells, which promotes the effect of IL-21. Similarly, IL-21 induces expression of IL-6R on PCs, which allows these cells to integrate survival signals by IL-6 (22). DCs displaying S-peptides via MHC class II also elicit an S-specific CD8+ T cell response.

Automatic matches of the figure's words to Homo sapiens gene names (unchecked): CD1D, CD80, CD28, CD86, IFNG, BCR, CCR7, CCL17, CD4, CD40, ICOS, CXCR5
Automatic matches of the figure's words to Mus musculus gene names (unchecked): Tcrb, Cd80, Cd28, Cd86, Ifng, Bcr, Ccr7, Ccl17, Cd4, Icosl, Cd40, Icos, Cxcr5
